EC 2.7.7.43, N-acylneuraminate cytidylyltransferase (SABIO-RK enzyme)
Other names: CTP:N-acylneuraminate cytidylyltransferase; CMP-sialate pyrophosphorylase; CMP-sialate synthase; cytidine 5'-monophosphosialic acid synthetase; CMP-Neu5Ac synthetase; CMP-NeuAc synthetase; acylneuraminate cytidyltransferase; CMP-N-acetylneuraminate synthetase; CMP-N-acetylneuraminate synthase; CMP-N-acetylneuraminic acid synthase; CMP-NANA synthetase; CMP-sialate synthetase; CMP-sialic synthetase; cytidine 5'-monophospho-N-acetylneuraminic acid synthetase; cytidine 5-monophosphate N-acetylneuraminic acid synthetase; cytidine monophosphosialic acid synthetase; cytidine monophosphoacetylneuraminic synthetase; cytidine monophosphosialate pyrophosphorylase; cytidine monophosphosialate synthetase; acetylneuraminate cytidylyltransferase
Class: Transferases > Transferring phosphorous-containing groups > Nucleotidyltransferases

Reactions measured:
- CTP + N-Acetylneuraminate <-> Diphosphate + CMP-N-acetylneuraminate
- CTP + N-Acylneuraminate <-> Diphosphate + CMP-N-acylneuraminate
- CTP + N-Glycoloyl-neuraminate <-> Diphosphate + CMP-N-glycoloylneuraminate
- CTP + Deaminoneuraminate <-> Diphosphate + CMP-2-keto-3-deoxy-D-glycero-D-galacto-nononic acid
- CTP + 2-Keto-3-deoxy-D-glycero-D-galacto-nononic acid <-> Diphosphate + CMP-2-keto-3-deoxy-D-glycero-D-galacto-nononic acid